Organism: Mus musculus
Assembly: Heterodimer

Components:
1. Ccnd2 (G1/S-specific cyclin-D2, UniProt P30280), 1 copy
2. Cdk4 (Cyclin-dependent kinase 4, UniProt P30285), 1 copy

EC: 2.7.11.22
Evidence: biological system reconstruction evidence based on orthology evidence used in manual assertion (ECO:0005544)

Complex: Cyclin D2-CDK4 complex
Complex Portal accession: CPX-2074

Required for G1 to S phase transition of the mitotic cell cycle. Phosphorylation of Rb proteins by cyclin D:CDK4 complexes leads to their partial inactivation which allows transcription of E2F-controlled genes such as cyclin E1, which activates the downstream Cdk2 kinase. Complex formation enables substrate binding to the kinase, leads to a rearrangement of the catalytic site and exposes Thr-172 of CDK4 for phosphorylation and subsequent activation.

Gene Ontology: G1/S transition of mitotic cell cycle (GO:0000082); cyclin-dependent protein serine/threonine kinase activity (GO:0004693); cyclin D2-CDK4 complex (GO:0097129)